hsa-miR-4757-5p
Homo sapiens, miRTarBase

Content: experimentally tested microRNA to target interactions; genes are those of the organism named

Weak evidence from HITS-CLIP, PMID 19536157 (9):
B4GALNT3 BKGD CABP4 LIF MVK SMAD2 SVOP VAMP1 VPS8

Weak evidence from HITS-CLIP, PMID 22927820 (2):
MTMR9, TMEM186

Weak evidence from HITS-CLIP, PMID 23313552 (38):
- AGMAT (agmatinase (putative))
- C14orf119 (chromosome 14 open reading frame 119)
- CCDC125 (coiled-coil domain containing 125)
- CPT1A (carnitine palmitoyltransferase 1A)
- DNAJB4 (DnaJ heat shock protein family (Hsp40) member B4)
- DRAXIN (dorsal inhibitory axon guidance protein)
- F2RL1 (F2R like trypsin receptor 1)
- FAAP24 (FA core complex associated protein 24)
- FOXRED2 (FAD dependent oxidoreductase domain containing 2)
- GK5 (glycerol kinase 5)
- GPRIN3 (GPRIN family member 3)
- GTF2H3 (general transcription factor IIH subunit 3)
- H2BC11 (H2B clustered histone 11)
- HAS2 (hyaluronan synthase 2)
- HMGB1 (high mobility group box 1)
- ISCA2 (iron-sulfur cluster assembly 2)
- KCNK6 (potassium two pore domain channel subfamily K member 6)
- KLHL27 (kelch like family member 27)
- LGSN (lengsin, lens protein with glutamine synthetase domain)
- LINC00598 (long independently transcribed non-coding RNA 598)
- MSRB2 (methionine sulfoxide reductase B2)
- MYLK3 (myosin light chain kinase 3)
- MYO1F (myosin IF)
- NSUN4 (NOP2/Sun RNA methyltransferase 4)
- PCP4L1 (Purkinje cell protein 4 like 1)
- PGM2L1 (phosphoglucomutase 2 like 1)
- PRXL2A (peroxiredoxin like 2A)
- RNF19B (ring finger protein 19B)
- SGTB (small glutamine rich tetratricopeptide repeat co-chaperone beta)
- SH3BP5 (SH3 domain binding protein 5)
- SPRING1 (SREBF pathway regulator in golgi 1)
- SUGP1 (SURP and G-patch domain containing 1)
- TXK (TXK tyrosine kinase)
- UBOX5 (U-box domain containing 5)
- ZNF426 (zinc finger protein 426)
- ZNF578 (zinc finger protein 578)
- ZNF7 (zinc finger protein 7)
- ZYG11A (zyg-11 family member A, cell cycle regulator)

Weak evidence from HITS-CLIP, PMID 23824327 (86):
- AAK1 (AP2 associated kinase 1)
- ADK (adenosine kinase)
- AGTRAP (angiotensin II receptor associated protein)
- AKR7A2 (aldo-keto reductase family 7 member A2)
- ANTXR1 (ANTXR cell adhesion molecule 1)
- APOBEC3A (apolipoprotein B mRNA editing enzyme catalytic subunit 3A)
- ARPC2 (actin related protein 2/3 complex subunit 2)
- C15orf40 (chromosome 15 open reading frame 40)
- CAND1 (cullin associated and neddylation dissociated 1)
- CARHSP1 (calcium regulated heat stable protein 1)
- CCR4 (C-C motif chemokine receptor 4)
- CEP104 (centrosomal protein 104)
- CISD2 (CDGSH iron sulfur domain 2)
- CMBL (carboxymethylenebutenolidase homolog)
- CNKSR3 (CNKSR family member 3)
- COL9A2 (collagen type IX alpha 2 chain)
- CXorf38 (chromosome X open reading frame 38)
- CYLD (CYLD lysine 63 deubiquitinase)
- DEGS1 (delta 4-desaturase, sphingolipid 1)
- DENR (density regulated re-initiation and release factor)
- EIF2A (eukaryotic translation initiation factor 2A)
- ENSA (endosulfine alpha)
- FAM221B (family with sequence similarity 221 member B)
- FBLIM1 (filamin binding LIM protein 1)
- FBXL2 (F-box and leucine rich repeat protein 2)
- FBXO44 (F-box protein 44)
- FPR2 (formyl peptide receptor 2)
- FUT2 (fucosyltransferase 2 (H blood group))
- FXN (frataxin)
- GABPB1 (GA binding protein transcription factor subunit beta 1)
- GCNT1 (glucosaminyl (N-acetyl) transferase 1)
- GMEB1 (glucocorticoid modulatory element binding protein 1)
- HRH4 (histamine receptor H4)
- HS3ST1 (heparan sulfate-glucosamine 3-sulfotransferase 1)
- HSPA4L (heat shock protein family A (Hsp70) member 4 like)
- ICA1L (islet cell autoantigen 1 like)
- IDE (insulin degrading enzyme)
- IFT38 (intraflagellar transport 38)
- JDP2 (Jun dimerization protein 2)
- LIAS (lipoic acid synthetase)
- MACF1 (microtubule actin crosslinking factor 1)
- MANEAL (mannosidase endo-alpha like)
- MCTS1 (MCTS1 re-initiation and release factor)
- MELK (maternal embryonic leucine zipper kinase)
- MSANTD3 (Myb/SANT DNA binding domain containing 3)
- NANOS1 (nanos C2HC-type zinc finger 1)
- NEK8 (NIMA related kinase 8)
- NIPAL1 (NIPA like domain containing 1)
- NOA1 (nitric oxide associated 1)
- NPHP3 (nephrocystin 3)
- NUDT3 (nudix hydrolase 3)
- OPA3 (outer mitochondrial membrane lipid metabolism regulator OPA3)
- ORAI2 (ORAI calcium release-activated calcium modulator 2)
- PAK3 (p21 (RAC1) activated kinase 3)
- PDE6A (phosphodiesterase 6A)
- PGK1 (phosphoglycerate kinase 1)
- PHF21B (PHD finger protein 21B)
- PIGM (phosphatidylinositol glycan anchor biosynthesis class M)
- PIK3C2A (phosphatidylinositol-4-phosphate 3-kinase catalytic subunit type 2 alpha)
- PLSCR1 (phospholipid scramblase 1)
- PNPLA3 (patatin like domain 3, 1-acylglycerol-3-phosphate O-acyltransferase)
- PRR13 (proline rich 13)
- RBL1 (RB transcriptional corepressor like 1)
- RPS6 (ribosomal protein S6)
- RTL10 (retrotransposon Gag like 10)
- RTN2 (reticulon 2)
- SCO1 (synthesis of cytochrome C oxidase 1)
- SEC24D (SEC24 homolog D, COPII component)
- SENP8 (SUMO peptidase family member, NEDD8 specific)
- SIAH3 (siah E3 ubiquitin protein ligase family member 3)
- SLC38A5 (solute carrier family 38 member 5)
- SPCS1 (signal peptidase complex subunit 1)
- TM4SF5 (transmembrane 4 L six family member 5)
- TMEM181 (transmembrane protein 181)
- TOMM40 (translocase of outer mitochondrial membrane 40)
- TRIB1 (tribbles pseudokinase 1)
- TTC31 (tetratricopeptide repeat domain 31)
- WFDC6 (WAP four-disulfide core domain 6)
- XPOT (exportin for tRNA)
- XRCC2 (X-ray repair cross complementing 2)
- YPEL1 (yippee like 1)
- ZC2HC1C (zinc finger C2HC-type containing 1C)
- ZCCHC8 (zinc finger CCHC-type containing 8)
- ZNF34 (zinc finger protein 34)
- ZNF568 (zinc finger protein 568)
- ZNF626 (zinc finger protein 626)

Weak evidence from HITS-CLIP, PMID 27418678 (2):
- PHETA1 (PH domain containing endocytic trafficking adaptor 1)
- WASF2 (WASP family member 2)

Weak evidence from HITS-CLIP, PMID 28735896 (2):
- XPC (XPC complex subunit, DNA damage recognition and repair factor)
- KREMEN1 (kringle containing transmembrane protein 1)

Weak evidence from PAR-CLIP, PMID 20371350 (1):
- TMEM184A (transmembrane protein 184A)

Weak evidence from PAR-CLIP, PMID 21572407 (2):
F2RL3, TMEM97

Weak evidence from PAR-CLIP, PMID 22012620 (3):
- GPD1 (glycerol-3-phosphate dehydrogenase 1)
- MON1B (MON1 vesicular trafficking associated B)
- TMEM67 (transmembrane protein 67)

Weak evidence from PAR-CLIP, PMID 23446348 (9):
- ARHGDIA (Rho GDP dissociation inhibitor alpha)
- TESK2 (testis associated actin remodelling kinase 2)
- SLC35F6 (solute carrier family 35 member F6)
- DSTYK (dual serine/threonine and tyrosine protein kinase)
- CYCS (cytochrome c, somatic)
- AGO3 (argonaute RISC catalytic component 3)
- SDHAF1 (succinate dehydrogenase complex assembly factor 1)
- CACYBP (calcyclin binding protein)
- HNRNPA3 (heterogeneous nuclear ribonucleoprotein A3)

Weak evidence from PAR-CLIP, PMID 23592263 (5):
- SLC38A2 (solute carrier family 38 member 2)
- CAPN15 (calpain 15)
- CBX5 (chromobox 5)
- MCFD2 (multiple coagulation factor deficiency 2, ER cargo receptor complex subunit)
- AGPAT3 (1-acylglycerol-3-phosphate O-acyltransferase 3)

Weak evidence from PAR-CLIP, PMID 23708386 (1):
H4C7

Weak evidence from PAR-CLIP, PMID 26701625 (6):
ADGRL1 ARL17B GLG1 KCNC4 MIDEAS SMCR8

Weak evidence from PAR-CLIP, PMID 27292025 (5):
- GPBP1 (GC-rich promoter binding protein 1)
- IFITM3 (interferon induced transmembrane protein 3)
- RPL41 (ribosomal protein L41)
- STC2 (stanniocalcin 2)
- ZNF70 (zinc finger protein 70)
